Curated chemical-gene interactions, Comparative Toxicogenomics Database
Organism: Homo sapiens

The compound results in increased expression of mRNA:
- NRF1 (PMID 33352482)

Compound: propham (MeSH C100175)
